EC 1.3.1.53: (3S,4R)-3,4-dihydroxycyclohexa-1,5-diene-1,4-dicarboxylate dehydrogenase (BRENDA)
Reaction: (3S,4R)-3,4-Dihydroxycyclohexa-1,5-diene-1,4-dicarboxylate + NAD+ = 3,4-dihydroxybenzoate + CO2 + NADH + H+
Class: Oxidoreductases > Acting on the CH-CH group of donors > With NAD+ or NADP+ as acceptor
Synonyms: (1R,2S)-Dihydroxy-3,5-cyclohexadiene-1,4-dicarboxylate dehydrogenase, (1R,2S)-1,2-Dihydroxy-3,5-cyclohexadiene-1,4-dicarboxylate dehydrogenase, Dehydrogenase, 1,2-dihydroxy-3,5-cyclohexadiene-1,4-dicarboxylate
KEGG pathways: Microbial metabolism in diverse environments; Polycyclic aromatic hydrocarbon degradation
MetaCyc pathways: terephthalate degradation

Saller, E.; Laune, H.; Oppenberg, H.R.S.; Cook, A.M. Purification and some properties of (1R,2S)-1,2-dihydroxy-3,5-cyclohexadiene-1,4-dicarboxylate dehydrogenase from Comamonas testosteroni T-2 (1995), FEMS Microbiol. Lett., 130, 97-102.
Organisms: Comamonas testosteroni, Comamonas testosteroni T-2
Protein: T-2 [Comamonas testosteroni, Comamonas testosteroni T-2]
Natural substrates and products: (1R,2S)-1,2-Dihydroxy-3,5-cyclohexadiene-1,4-dicarboxylate + NAD+ -> Protocatechuic acid + NADH + CO2 (the enzyme catalyzes the last step specific to the degradation of p-toluate to protocatechuate) [Comamonas testosteroni, Comamonas testosteroni T-2]
Substrates and products: (1R,2S)-1,2-Dihydroxy-3,5-cyclohexadiene-1,4-dicarboxylate + NAD+ -> Protocatechuic acid + NADH + CO2 (the hydride ion is transferred to the si face of NAD+, i.e. B-specific) [Comamonas testosteroni, Comamonas testosteroni T-2]
Metals and ions: Fe2+ (activates) [Comamonas testosteroni]
KM: 0.043 mM for NAD+ [Comamonas testosteroni]; 0.09 mM for (1R,2S)-1,2-Dihydroxy-3,5-cyclohexadiene-1,4-dicarboxylate [Comamonas testosteroni]
Source tissue: culture condition:p-toluate-grown cell [Comamonas testosteroni]; culture condition:terephthalate-grown cell [Comamonas testosteroni]
Subunits: dimer (2 * 39000, SDS-PAGE) [Comamonas testosteroni]
Molecular weight: 39000 Da (2 * 39000, SDS-PAGE) [Comamonas testosteroni]; 60000 Da [Comamonas testosteroni]

Wang, Y.Z.; Zhou, Y.; Zylstra, G.J. Molecular analysis of isophthalate and terephthalate degradation by Comamonas testosteroni YZW-D. (1995), Environ. Health Perspect., 103, 9-12.
Organisms: Comamonas testosteroni, Comamonas testosteroni YZW-D
Natural substrates and products: cis-4,5-dihydroxycyclohexa-1(6),2-diene-1,4-dicarboxylate + NAD+ -> 3,4-dihydroxybenzoate + CO2 + NADH [Comamonas testosteroni, Comamonas testosteroni YZW-D]
Cofactors: NAD+ [Comamonas testosteroni]; NADH [Comamonas testosteroni]